Reaction: (4aS,6R)-4a-hydroxy-L-erythro-5,6,7,8-tetrahydrobiopterin (MNXM31340) = (6R)-L-erythro-6,7-dihydrobiopterin (MNXM730235) + H2O (WATER)
Mass and charge balanced.
Compounds:
- (4aS,6R)-4a-hydroxy-L-erythro-5,6,7,8-tetrahydrobiopterin (MNXM31340; chebi:15642), C9H15N5O4, charge 0, SMILES C[C@H](O)[C@H](O)[C@H]1CNC2=NC(N)=NC(=O)[C@]2(O)N1
- (6R)-L-erythro-6,7-dihydrobiopterin (MNXM730235; chebi:43120), C9H13N5O3, charge 0, SMILES C[C@H](O)[C@H](O)[C@H]1CNC2=NC(N)=NC(=O)C2=N1
- H2O (WATER; mnx:WATER), H2O, charge 0, SMILES [H]O[H]

The same reaction in each source database:
- BiGG: H2O H2O + 6,7-Dihydrobiopterin = Tetrahydrobiopterin-4a-carbinolamine
- KEGG: 4a-Hydroxytetrahydrobiopterin <=> Dihydrobiopterin + H2O
- MetaCyc: a 4a-hydroxytetrahydrobiopterin => 6,7-dihydrobiopterin + H2O
- MetaCyc: 4a-hydroxy-L-erythro-5,6,7,8-tetrahydrobiopterin => (6R)-L-erythro-6,7-dihydrobiopterin + H2O
- Rhea: (4aS,6R)-4a-hydroxy-L-erythro-5,6,7,8-tetrahydrobiopterin = (6R)-L-erythro-6,7-dihydrobiopterin + H2O
- ModelSEED: 4a-Hydroxytetrahydrobiopterin = H2O + Dihydrobiopterin
- VMH: 4a-hydroxytetrahydrobiopterin => Water + 6,7-dihydrobiopterin

Names: Tetrahydrobiopterin-4a-carbinolamine dehydratase; 4a-hydroxytetrahydrobiopterin hydro-lyase; R04734; 4a-hydroxytetrahydrobiopterin dehydratase
EC numbers: 4.2.1.96 (4a-hydroxytetrahydrobiopterin dehydratase)
Source identifiers: BiGG THBPT4ACAMDASE, KEGG R04734, MetaCyc RXN-14206, MetaCyc RXN-7908, Rhea 11920, ModelSEED rxn03236, VMH THBPT4ACAMDASE
MetaNetX MNXR104802
